A drug

[Properties]
  Formula: C17H22FN6O. C6H5O7
  Exact mass: 534.1874
  Mol weight: 534.49

[Efficacy]
  Antineoplastic, Tyrosin kinase inhibitor

[Targets]
  SYK

[Pathways of the targets]
  NF-kappa B signaling pathway (hsa04064)
  Platelet activation (hsa04611)
  B cell receptor signaling pathway (hsa04662)

The drug described above: Mivavotinib citrate (USAN)
KEGG drug D11790

[Classification]
  Target-based classification of drugs > Protein kinases > Non-receptor tyrosine kinases > SYK family > SYK

[Comment]
  Chemical structure group: DG03106

[Cross-references]
  CAS: 1952251-25-0
  PubChem: 405226656
